Enzyme class EC 1.4.9.-: Oxidoreductases > Acting on the CH-NH2 group of donors > With a copper protein as acceptor

Members:

- EC 1.4.9.1: methylamine dehydrogenase (amicyanin). 2 oxidized [amicyanin] + methylamine + H2O = 2 reduced [amicyanin] + formaldehyde + NH4(+) + 2 H(+)
- EC 1.4.9.2: aralkylamine dehydrogenase (azurin). an aralkylamine + 2 oxidized [azurin] + H2O = an aromatic aldehyde + 2 reduced [azurin] + NH4(+) + 2 H(+)
